Caption: The role of cAMP in the maintenance of extracellular environment by astrocytes. (Left) Acute cAMP increase by cAMP analogues or adenylyl cyclase activators has been shown to decrease glutamate re-uptake through endocytosis of glutamate transporters. Astrocytic cAMP can also decrease the expression of glutamate transporters. In addition, short-term cAMP increase in astrocytes facilitates the clustering and also elevates water permeability of aquaporin 4 (AQP4). (Right) Long-term cAMP increase can induce the expression of AQP4, GLT1, connexin, and NKCC1.
Paper: The Astrocytic cAMP Pathway in Health and Disease. Zhiwen Zhou, et al. Int J Mol Sci. 2019 Feb;20(3):779. PMC6386894, F2
Pathway figure: The role of cAMP in the maintenance of extracellular environment by astrocytes
